iUMNK88_1353: Nucleotide Salvage Pathway
Organism: Escherichia coli UMNK88
140 reactions and 76 genes.

1. 2',3'-cyclic-nucleotide phosphodiesterase (UMP) (periplasm), EC 3.1.4.16
   2',3'-Cyclic UMP + H2O → 3 UMP + H+  (periplasm)
   Genes: cpdB

2. 3'-nucleotidase (UMP) (periplasm), EC 3.1.3.6
   3 UMP + H2O → Phosphate + Uridine  (periplasm)
   Genes: cpdB

3. 2',3'-cyclic-nucleotide phosphodiesterase (CMP) (periplasm), EC 3.1.4.16
   2',3'-Cyclic CMP + H2O → 3 CMP + H+  (periplasm)
   Genes: cpdB

4. 3'-nucleotidase (CMP) (periplasm), EC 3.1.3.6
   3 CMP + H2O → Cytidine + Phosphate  (periplasm)
   Genes: cpdB

5. 2',3'-cyclic-nucleotide phosphodiesterase (AMP) (periplasm), EC 3.1.4.16
   2',3'-Cyclic AMP + H2O → 3 AMP + H+  (periplasm)
   Genes: cpdB

6. 3'-nucleotidase (AMP) (periplasm), EC 3.1.3.6
   3 AMP + H2O → Adenosine + Phosphate  (periplasm)
   Genes: cpdB

7. 2',3'-cyclic-nucleotide phosphodiesterase (GMP) (periplasm), EC 3.1.4.16
   2',3'-Cyclic GMP + H2O → Guanosine 3 phosphate + H+  (periplasm)
   Genes: cpdB

8. 3'-nucleotidase (GMP) (periplasm), EC 3.1.3.6
   Guanosine 3 phosphate + H2O → Guanosine + Phosphate  (periplasm)
   Genes: cpdB

9. Ap4A synthetase, EC 2.7.7
   2 ATP + H+ → P1,P4-Bis(5'-adenosyl) tetraphosphate + Diphosphate  (cytosol)
   Genes: lysS

10. Ap4A hydrolase, EC 3.6.1.41
   P1,P4-Bis(5'-adenosyl) tetraphosphate + H2O → 2 ADP + 2 H+  (cytosol)
   Genes: UMNK88_49

11. Ap5A hydrolase, EC 3.6.1.61
   P1,P5-Bis(5'-adenosyl) pentaphosphate + H2O → ADP + ATP + 2 H+  (cytosol)
   Genes: UMNK88_49

12. Adenylate kinase, EC 2.7.4.3
   AMP + ATP ⇌ 2 ADP  (cytosol)
   Genes: UMNK88_527

13. AMP nucleosidase, EC 3.2.2.4
   AMP + H2O → Adenine + Alpha-D-Ribose 5-phosphate  (cytosol)
   Genes: amn

14. Adenine deaminase, EC 3.5.4.2
   Adenine + H2O + H+ → Hypoxanthine + Ammonium  (cytosol)
   Genes: ade

15. Hypoxanthine phosphoribosyltransferase (Hypoxanthine), EC 2.4.2.8
   Hypoxanthine + 5-Phospho-alpha-D-ribose 1-diphosphate → IMP + Diphosphate  (cytosol)
   Genes: UMNK88_272 or hpt

16. 5'-nucleotidase (IMP), EC 3.1.3.5, 3.1.3.99
   H2O + IMP → Inosine + Phosphate  (cytosol)
   Genes: surE

17. Inosine hydrolase, EC 3.2.2.8, 3.2.2.2, 3.2.2.1
   H2O + Inosine → Hypoxanthine + D-Ribose  (cytosol)
   Genes: UMNK88_28

18. Hypoxanthine dehydrogenase, EC 1.17.1.4
   H2O + Hypoxanthine + NAD+ → H+ + NADH + Xanthine  (cytosol)
   Genes: UMNK88_3558 and UMNK88_3559 and UMNK88_3560

19. Purine-nucleoside phosphorylase (Xanthosine), EC 2.4.2.1, 2.4.2.-
   Phosphate + Xanthosine ⇌ Alpha-D-Ribose 1-phosphate + Xanthine  (cytosol)
   Genes: xapA

20. Purine-nucleoside phosphorylase (Adenosine), EC 2.4.2.1
   Adenosine + Phosphate ⇌ Adenine + Alpha-D-Ribose 1-phosphate  (cytosol)
   Genes: deoD

21. Adenine phosphoribosyltransferase, EC 2.4.2.8, 2.4.2.7
   Adenine + 5-Phospho-alpha-D-ribose 1-diphosphate → AMP + Diphosphate  (cytosol)
   Genes: apt

22. Purine-nucleoside phosphorylase (Deoxyadenosine), EC 2.4.2.1
   Deoxyadenosine + Phosphate ⇌ 2-Deoxy-D-ribose 1-phosphate + Adenine  (cytosol)
   Genes: deoD

23. Deoxyuridine phosphorylase, EC 2.4.2.3, 2.4.2.1, 2.4.2.4, 2.4.2.2
   Deoxyuridine + Phosphate ⇌ 2-Deoxy-D-ribose 1-phosphate + Uracil  (cytosol)
   Genes: deoA or deoD

24. Purine-nucleoside phosphorylase (Deoxyguanosine), EC 2.4.2.1, 2.4.2.4
   Deoxyguanosine + Phosphate ⇌ 2-Deoxy-D-ribose 1-phosphate + Guanine  (cytosol)
   Genes: xapA or deoD

25. Purine-nucleoside phosphorylase (Deoxyinosine), EC 2.4.2.1, 2.4.2.4
   Deoxyinosine + Phosphate ⇌ 2-Deoxy-D-ribose 1-phosphate + Hypoxanthine  (cytosol)
   Genes: xapA or deoD

26. Thymidine phosphorylase, EC 2.4.2.4, 2.4.2.2
   Phosphate + Thymidine ⇌ 2-Deoxy-D-ribose 1-phosphate + Thymine  (cytosol)
   Genes: deoA

27. Purine-nucleoside phosphorylase (Inosine), EC 2.4.2.15, 2.4.2.1
   Inosine + Phosphate ⇌ Hypoxanthine + Alpha-D-Ribose 1-phosphate  (cytosol)
   Genes: xapA or deoD

28. Purine-nucleoside phosphorylase (Guanosine), EC 2.4.2.15, 2.4.2.1
   Guanosine + Phosphate ⇌ Guanine + Alpha-D-Ribose 1-phosphate  (cytosol)
   Genes: xapA or deoD

29. Guanine deaminase, EC 3.5.4.3
   Guanine + H2O + H+ → Ammonium + Xanthine  (cytosol)
   Genes: guaD

30. Xanthine dehydrogenase, EC 1.17.1.4
   H2O + NAD+ + Xanthine → H+ + NADH + Urate  (cytosol)
   Genes: UMNK88_3558 and UMNK88_3559 and UMNK88_3560

31. Xanthine phosphoribosyltransferase, EC 2.4.2.8, 2.4.2.22
   5-Phospho-alpha-D-ribose 1-diphosphate + Xanthine → Diphosphate + Xanthosine 5'-phosphate  (cytosol)
   Genes: UMNK88_272

32. 5'-nucleotidase (XMP), EC 3.1.3.5
   H2O + Xanthosine 5'-phosphate → Phosphate + Xanthosine  (cytosol)
   Genes: surE

33. Xanthosine hydrolase, EC 3.2.2.1
   H2O + Xanthosine → D-Ribose + Xanthine  (cytosol)
   Genes: UMNK88_28

34. Guanine phosphoribosyltransferase, EC 2.4.2.8, 2.4.2.7, 2.4.2.22
   Guanine + 5-Phospho-alpha-D-ribose 1-diphosphate → GMP + Diphosphate  (cytosol)
   Genes: UMNK88_272 or hpt

35. Guanylate kinase (GMP:ATP), EC 2.7.4.8
   ATP + GMP ⇌ ADP + GDP  (cytosol)
   Genes: gmk

36. 5'-nucleotidase (GMP), EC 3.1.3.5
   GMP + H2O → Guanosine + Phosphate  (cytosol)
   Genes: surE

37. Guanosine kinase, EC 2.7.1.73
   ATP + Guanosine → ADP + GMP + H+  (cytosol)
   Genes: UMNK88_530

38. Pyrimidine-nucleoside phosphorylase (uracil), EC 2.4.2.3, 2.4.2.2
   Phosphate + Uridine ⇌ Alpha-D-Ribose 1-phosphate + Uracil  (cytosol)
   Genes: udp

39. Dihydrouracil dehydrogenase (NAD), EC 1.3.1.1
   5,6-dihydrouracil + NAD+ ⇌ H+ + NADH + Uracil  (cytosol)
   Genes: UMNK88_2691 and UMNK88_2690

40. Pyrimidine oxygenase
   H+ + NADH + O2 + Uracil → NAD+ + Ureidoacrylate peracid  (cytosol)
   Genes: UMNK88_1167 and UMNK88_1162

41. Peroxyureidoacrylate hydrolase, EC 3.5.1.110
   H2O + Ureidoacrylate peracid → Carbamate + H+ + Peroxyaminoacrylate  (cytosol)
   Genes: UMNK88_1166

42. Carbamate deaminase, EC 4.2.1.104, 3.5.1.110
   Carbamate + 2 H+ → CO2 + Ammonium  (cytosol)
   Genes: none (spontaneous)

43. Peroxyaminoacrylate reductase
   NADH + Peroxyaminoacrylate → 3-Aminoacrylate + H2O + NAD+  (cytosol)
   Genes: UMNK88_1165

44. 3-aminoacrylate hydrolase, EC 3.5.1.-
   3-Aminoacrylate + H2O + H+ → Malonate semialdehyde + Ammonium  (cytosol)
   Genes: UMNK88_1164

45. Malonic semialdehyde reductase, EC 1.1.1.298, 1.1.1.-
   H+ + Malonate semialdehyde + NADPH → 3-Hydroxypropanoate + NADP+  (cytosol)
   Genes: UMNK88_1163 or UMNK88_1966

46. Uracil phosphoribosyltransferase, EC 2.4.2.9
   5-Phospho-alpha-D-ribose 1-diphosphate + Uracil → Diphosphate + UMP  (cytosol)
   Genes: upp

47. 5'-nucleotidase (UMP), EC 3.1.3.5
   H2O + UMP → Phosphate + Uridine  (cytosol)
   Genes: surE or UMNK88_5291

48. Uridine kinase (GTP:Uridine), EC 2.7.1.48
   GTP + Uridine → GDP + H+ + UMP  (cytosol)
   Genes: UMNK88_2611

49. UMP kinase, EC 2.7.4.4, 2.7.4.22, 2.7.4.14
   ATP + UMP ⇌ ADP + UDP  (cytosol)
   Genes: cmk or pyrH

50. Insosine kinase, EC 2.7.1.73
   ATP + Inosine → ADP + H+ + IMP  (cytosol)
   Genes: UMNK88_530

51. Adentylate kinase (GTP), EC 2.7.4.10, 2.7.4.4
   AMP + GTP ⇌ ADP + GDP  (cytosol)
   Genes: UMNK88_527

52. Adenylate cyclase, EC 4.6.1.1
   ATP → CAMP + Diphosphate  (cytosol)
   Genes: UMNK88_4617

53. 3',5'-cyclic-nucleotide phosphodiesterase, EC 3.1.4.53, 3.1.4.17
   CAMP + H2O → AMP + H+  (cytosol)
   Genes: UMNK88_1894

54. ATP amine hydrolysis (spontaneous), EC 3.5.4.17, 3.5.4.18
   ATP + H2O + H+ → ITP + Ammonium  (cytosol)
   Genes: none (spontaneous)

55. Adentylate kinase (ITP)
   AMP + ITP ⇌ ADP + IDP  (cytosol)
   Genes: UMNK88_527

56. Nucleoside-triphosphatase (ITP), EC 3.6.1.5
   H2O + ITP → H+ + IDP + Phosphate  (cytosol)
   Genes: rsgA or UMNK88_5313

57. Nucleoside triphosphate pyrophosphorylase (itp), EC 3.6.1.8, 3.6.1.-, 3.6.1.9
   H2O + ITP → H+ + IMP + Diphosphate  (cytosol)
   Genes: rdgB

58. ADPribose diphosphatase, EC 3.6.1.13
   ADPribose + H2O → AMP + 2 H+ + Alpha-D-Ribose 5-phosphate  (cytosol)
   Genes: UMNK88_4163 or UMNK88_3787

59. CMP nucleosidase, EC 3.2.2.10
   CMP + H2O → Cytosine + Alpha-D-Ribose 5-phosphate  (cytosol)

60. Cytosine deaminase, EC 3.5.4.1
   Cytosine + H2O + H+ → Ammonium + Uracil  (cytosol)
   Genes: UMNK88_386

61. Cytidylate kinase (CMP), EC 2.7.4.25, 2.7.4.14
   ATP + CMP ⇌ ADP + CDP  (cytosol)
   Genes: cmk

62. Nucleoside-diphosphate kinase (ATP:CDP), EC 2.7.4.6
   ATP + CDP ⇌ ADP + CTP  (cytosol)
   Genes: UMNK88_3168 or UMNK88_527

63. Nucleoside-triphosphatase (CTP), EC 3.6.1.5, 3.6.1.15
   CTP + H2O → CDP + H+ + Phosphate  (cytosol)
   Genes: rsgA

64. Ribonucleoside-diphosphate reductase (CDP), EC 1.17.4.1
   CDP + Reduced thioredoxin → DCDP + H2O + Oxidized thioredoxin  (cytosol)
   Genes: ((UMNK88_2783 and UMNK88_2784) and trx) or ((UMNK88_2783 and UMNK88_2784) and trx)

65. Cytidylate kinase (dCMP), EC 2.7.4.13, 2.7.4.14, 2.7.4.25
   ATP + DCMP ⇌ ADP + DCDP  (cytosol)
   Genes: cmk

66. Nucleoside-diphosphate kinase (ATP:dCDP), EC 2.7.4.6
   ATP + DCDP ⇌ ADP + DCTP  (cytosol)
   Genes: UMNK88_527 or UMNK88_3168

67. DCTP deaminase, EC 3.5.4.13
   DCTP + H2O + H+ → DUTP + Ammonium  (cytosol)
   Genes: UMNK88_2610

68. DUTP diphosphatase, EC 3.6.1.-, 3.6.1.23, 3.6.1.9
   DUTP + H2O → DUMP + H+ + Diphosphate  (cytosol)
   Genes: dut or UMNK88_2803

69. 5'-nucleotidase (dUMP), EC 3.1.3.5, 3.1.3.89
   DUMP + H2O → Deoxyuridine + Phosphate  (cytosol)
   Genes: UMNK88_2841 or surE or UMNK88_5291

70. Deoxyuridine kinase (ATP:Deoxyuridine), EC 2.7.1.145, 2.7.1.21
   ATP + Deoxyuridine → ADP + DUMP + H+  (cytosol)
   Genes: UMNK88_1556

71. Thymidylate synthase, EC 2.1.1.45
   DUMP + 5,10-Methylenetetrahydrofolate → 7,8-Dihydrofolate + DTMP  (cytosol)
   Genes: thyA

72. DTMP kinase, EC 2.7.4.13, 2.7.4.12, 2.7.4.9
   ATP + DTMP ⇌ ADP + DTDP  (cytosol)
   Genes: tmk

73. Nucleoside-diphosphate kinase (ATP:dTDP), EC 2.7.4.6
   ATP + DTDP ⇌ ADP + DTTP  (cytosol)
   Genes: UMNK88_527 or UMNK88_3168

74. Nucleoside triphosphate pyrophosphorylase (dttp), EC 3.6.1.19, 3.6.1.9
   DTTP + H2O → DTMP + H+ + Diphosphate  (cytosol)
   Genes: UMNK88_3464 or UMNK88_2803

75. 5'-nucleotidase (dTMP), EC 3.1.3.35, 3.1.3.89, 3.1.3.5
   DTMP + H2O → Phosphate + Thymidine  (cytosol)
   Genes: UMNK88_2841 or surE or UMNK88_5291

76. Thymidine kinase (ATP:thymidine), EC 2.7.1.145, 2.7.1.21
   ATP + Thymidine → ADP + DTMP + H+  (cytosol)
   Genes: UMNK88_1556

77. Uridylate kinase (dUMP), EC 2.7.4.13, 2.7.4.4, 2.7.4.9
   ATP + DUMP ⇌ ADP + DUDP  (cytosol)
   Genes: pyrH

78. Nucleoside-diphosphate kinase (ATP:dUDP), EC 2.7.4.6
   ATP + DUDP ⇌ ADP + DUTP  (cytosol)
   Genes: UMNK88_3168 or UMNK88_527

79. Nucleoside triphosphate pyrophosphorylase (dctp), EC 3.6.1.9, 3.6.1.12, 3.6.1.65
   DCTP + H2O → DCMP + H+ + Diphosphate  (cytosol)
   Genes: UMNK88_3464 or UMNK88_2803 or UMNK88_2225

80. 5'-nucleotidase (dCMP), EC 3.1.3.5, 3.1.3.89
   DCMP + H2O → Deoxycytidine + Phosphate  (cytosol)
   Genes: surE or UMNK88_2841

81. Deoxycytidine deaminase, EC 3.5.4.5
   Deoxycytidine + H2O + H+ → Deoxyuridine + Ammonium  (cytosol)
   Genes: cdd

82. Ribonucleoside-diphosphate reductase (CDP) (glutaredoxin)
   CDP + Glutaredoxin (reduced) → DCDP + Glutaredoxin (oxidized) + H2O  (cytosol)
   Genes: (grxA and (UMNK88_3344 and UMNK88_3345)) or (grxC and (UMNK88_3344 and UMNK88_3345)) or (UMNK88_2114 and (UMNK88_3344 and UMNK88_3345)) or (grxB and (UMNK88_3344 and UMNK88_3345))

83. Nucleoside triphosphate pyrophosphorylase (ctp), EC 3.6.1.8, 3.6.1.9, 3.6.1.65
   CTP + H2O → CMP + H+ + Diphosphate  (cytosol)
   Genes: UMNK88_2225 or UMNK88_3464

84. Ribonucleoside-triphosphate reductase (CTP) (flavodoxin)
   CTP + 2 Flavodoxin reduced + 2 H+ → DCTP + 2 Flavodoxin semi oxidized + H2O  (cytosol)
   Genes: (fldA and UMNK88_4761 and nrdD and nrdG) or (UMNK88_3588 and UMNK88_4761 and nrdD and nrdG) or (fldA and nrdD) or (UMNK88_3588 and nrdD)

85. Gp4G hydrolase
   P1,P4-Bis(5'-guanosyl) tetraphosphate + H2O → 2 GDP + 2 H+  (cytosol)
   Genes: UMNK88_49

86. GTP amine hydrolysis (spontaneous)
   GTP + H2O + H+ → Ammonium + XTP  (cytosol)
   Genes: none (spontaneous)

87. Nucleoside-triphosphatase (XTP), EC 3.6.1
   H2O + XTP → H+ + Phosphate + XDP  (cytosol)
   Genes: UMNK88_5313

88. Nucleoside triphosphate pyrophosphorylase (xtp), EC 3.6.1.66, 3.6.1.-
   H2O + XTP → H+ + Diphosphate + Xanthosine 5'-phosphate  (cytosol)
   Genes: rdgB

89. Guanylate cyclase, EC 4.6.1.2, 4.6.1.1
   GTP → 3',5'-Cyclic GMP + Diphosphate  (cytosol)

90. 3',5'-cyclic-nucleotide phosphodiesterase, EC 3.1.4.35, 3.1.4.17
   3',5'-Cyclic GMP + H2O → GMP + H+  (cytosol)
   Genes: UMNK88_1894

91. 5'-nucleotidase (XMP), EC 3.1.3.5
   H2O + Xanthosine 5'-phosphate → Phosphate + Xanthosine  (periplasm)
   Genes: UMNK88_533 or UMNK88_4913

92. 5'-nucleotidase (IMP), EC 3.1.3.5, 3.1.3.99
   H2O + IMP → Inosine + Phosphate  (periplasm)
   Genes: UMNK88_533 or UMNK88_4913

93. 5'-nucleotidase (dIMP) (periplasm)
   DIMP C10H12N4O7P + H2O → Deoxyinosine + Phosphate  (periplasm)
   Genes: UMNK88_533 or UMNK88_4913

94. Nucleoside-diphosphate kinase (ATP:GDP), EC 2.7.4.6
   ATP + GDP ⇌ ADP + GTP  (cytosol)
   Genes: UMNK88_527 or UMNK88_3168

95. Nucleoside-diphosphate kinase (ATP:UDP), EC 2.7.4.6
   ATP + UDP ⇌ ADP + UTP  (cytosol)
   Genes: UMNK88_527 or UMNK88_3168

96. Nucleoside triphosphate pyrophosphorylase (utp), EC 3.6.1.8, 3.6.1.9
   H2O + UTP → H+ + Diphosphate + UMP  (cytosol)
   Genes: UMNK88_3464

97. Ribonucleoside-triphosphate reductase (UTP) (flavodoxin)
   2 Flavodoxin reduced + 2 H+ + UTP → DUTP + 2 Flavodoxin semi oxidized + H2O  (cytosol)
   Genes: (fldA and UMNK88_4761 and nrdD and nrdG) or (UMNK88_3588 and UMNK88_4761 and nrdD and nrdG) or (fldA and nrdD) or (UMNK88_3588 and nrdD)

98. 5'-nucleotidase (dUMP), EC 3.1.3.5, 3.1.3.89
   DUMP + H2O → Deoxyuridine + Phosphate  (periplasm)
   Genes: UMNK88_533 or UMNK88_4913

99. 5'-nucleotidase (UMP), EC 3.1.3.5
   H2O + UMP → Phosphate + Uridine  (periplasm)
   Genes: UMNK88_533 or UMNK88_4913

100. 5'-nucleotidase (dCMP), EC 3.1.3.5, 3.1.3.89
   DCMP + H2O → Deoxycytidine + Phosphate  (periplasm)
   Genes: UMNK88_533 or UMNK88_4913

101. 5'-nucleotidase (CMP), EC 3.1.3.5, 3.1.3.91
   CMP + H2O → Cytidine + Phosphate  (cytosol)
   Genes: surE

102. Cytidine deaminase, EC 3.5.4.5
   Cytidine + H2O + H+ → Ammonium + Uridine  (cytosol)
   Genes: cdd

103. Cytidine kinase (GTP), EC 2.7.1.48, 2.7.1.213
   Cytidine + GTP → CMP + GDP + H+  (cytosol)
   Genes: UMNK88_2611

104. 5'-nucleotidase (CMP), EC 3.1.3.5, 3.1.3.91
   CMP + H2O → Cytidine + Phosphate  (periplasm)
   Genes: UMNK88_533 or UMNK88_4913

105. 5'-nucleotidase (dTMP), EC 3.1.3.35, 3.1.3.89, 3.1.3.5
   DTMP + H2O → Phosphate + Thymidine  (periplasm)
   Genes: UMNK88_533 or UMNK88_4913

106. 5'-nucleotidase (dAMP), EC 3.1.3.5, 3.1.3.89
   DAMP + H2O → Deoxyadenosine + Phosphate  (periplasm)
   Genes: UMNK88_533 or UMNK88_4913

107. 5'-nucleotidase (AMP), EC 3.1.3.5
   AMP + H2O → Adenosine + Phosphate  (cytosol)
   Genes: surE

108. Adenosine deaminase, EC 3.5.4.4
   Adenosine + H2O + H+ → Inosine + Ammonium  (cytosol)
   Genes: add

109. Adenosine kinase, EC 2.7.1.74, 2.7.1.20
   Adenosine + ATP → ADP + AMP + H+  (cytosol)
   Genes: UMNK88_527

110. 5'-nucleotidase (AMP), EC 3.1.3.5
   AMP + H2O → Adenosine + Phosphate  (periplasm)
   Genes: UMNK88_533 or UMNK88_4913

111. 5'-nucleotidase (dGMP), EC 3.1.3.5, 3.1.3.89
   DGMP + H2O → Deoxyguanosine + Phosphate  (periplasm)
   Genes: UMNK88_533 or UMNK88_4913

112. 5'-nucleotidase (GMP), EC 3.1.3.5
   GMP + H2O → Guanosine + Phosphate  (periplasm)
   Genes: UMNK88_533 or UMNK88_4913

113. Nicotinate-nucleotide adenylyltransferase, EC 2.7.7.18, 2.7.7.1
   ATP + H+ + Nicotinate D-ribonucleotide ⇌ Deamino-NAD+ + Diphosphate  (cytosol)
   Genes: nadD

114. Nucleoside-triphosphatase (GTP), EC 3.6.1.5, 3.6.5.5, 3.6.1.15, 3.6.5.3, 3.6.5.1, 3.6.5.2, 3.6.5.6, 3.6.5.4
   GTP + H2O → GDP + H+ + Phosphate  (cytosol)
   Genes: rsgA

115. Nucleoside-triphosphatase (GTP) (periplasm), EC 3.6.1.5, 3.6.5.5, 3.6.1.15, 3.6.5.3, 3.6.5.1, 3.6.5.2, 3.6.5.6, 3.6.5.4
   GTP + H2O → GDP + H+ + Phosphate  (periplasm)
   Genes: UMNK88_1135

116. Nucleoside triphosphate pyrophosphorylase (gtp), EC 3.6.1.8, 3.6.1.-, 3.6.1.9
   GTP + H2O → GMP + H+ + Diphosphate  (cytosol)
   Genes: UMNK88_99 or UMNK88_3464

117. Nucleoside triphosphate pyrophosphorylase (atp), EC 3.6.1.8, 3.6.1.9
   ATP + H2O → AMP + H+ + Diphosphate  (cytosol)
   Genes: UMNK88_3464

118. Nucleoside triphosphate tripolyhydrolase
   GTP + H2O → Guanosine + Inorganic triphosphate  (cytosol)
   Genes: dgt

119. Ribonucleoside-diphosphate reductase (ADP), EC 1.17.4.1
   ADP + Reduced thioredoxin → DADP + H2O + Oxidized thioredoxin  (cytosol)
   Genes: ((UMNK88_2783 and UMNK88_2784) and trx) or ((UMNK88_2783 and UMNK88_2784) and trx)

120. Deoxyadenylate kinase, EC 2.7.4.11, 2.7.4.13, 2.7.4.3
   ATP + DAMP ⇌ ADP + DADP  (cytosol)
   Genes: UMNK88_527

121. Nucleoside-diphosphate kinase (ATP:dADP), EC 2.7.4.6
   ATP + DADP ⇌ ADP + DATP  (cytosol)
   Genes: UMNK88_527 or UMNK88_3168

122. DATP amine hydrolysis (spontaneous)
   DATP + H2O + H+ → DITP(4-) + Ammonium  (cytosol)
   Genes: none (spontaneous)

123. Nucleoside-triphosphatase (dITP)
   DITP(4-) + H2O → DIDP; 2'-deoxyinosine-5'-diphosphate(3-) + H+ + Phosphate  (cytosol)
   Genes: UMNK88_5313

124. Nucleoside triphosphate pyrophosphorylase (ditp), EC 3.6.1.66, 3.6.1.-
   DITP(4-) + H2O → DIMP C10H12N4O7P + H+ + Diphosphate  (cytosol)
   Genes: rdgB

125. 5'-nucleotidase (dIMP)
   DIMP C10H12N4O7P + H2O → Deoxyinosine + Phosphate  (cytosol)
   Genes: UMNK88_2841 or surE

126. Nucleoside triphosphate pyrophosphorylase (datp), EC 3.6.1.19, 3.6.1.9
   DATP + H2O → DAMP + H+ + Diphosphate  (cytosol)
   Genes: UMNK88_3464 or UMNK88_2337

127. 5'-nucleotidase (dAMP), EC 3.1.3.5, 3.1.3.89
   DAMP + H2O → Deoxyadenosine + Phosphate  (cytosol)
   Genes: UMNK88_2841 or surE

128. Deoxyadenosine deaminase, EC 3.5.4.4
   Deoxyadenosine + H2O + H+ → Deoxyinosine + Ammonium  (cytosol)
   Genes: add

129. Ribonucleoside-diphosphate reductase (ADP) (glutaredoxin)
   ADP + Glutaredoxin (reduced) → DADP + Glutaredoxin (oxidized) + H2O  (cytosol)
   Genes: (grxB and (UMNK88_3344 and UMNK88_3345)) or (grxC and (UMNK88_3344 and UMNK88_3345)) or (UMNK88_2114 and (UMNK88_3344 and UMNK88_3345)) or (grxA and (UMNK88_3344 and UMNK88_3345))

130. Ribonucleoside-diphosphate reductase (GDP), EC 1.17.4.1
   GDP + Reduced thioredoxin → DGDP + H2O + Oxidized thioredoxin  (cytosol)
   Genes: ((UMNK88_2783 and UMNK88_2784) and trx) or ((UMNK88_2783 and UMNK88_2784) and trx)

131. Deoxyguanylate kinase (dGMP:ATP), EC 2.7.4.13, 2.7.4.12, 2.7.4.8
   ATP + DGMP ⇌ ADP + DGDP  (cytosol)
   Genes: gmk

132. Nucleoside-diphosphate kinase (ATP:dGDP), EC 2.7.4.6
   ATP + DGDP ⇌ ADP + DGTP  (cytosol)
   Genes: UMNK88_527 or UMNK88_3168

133. Nucleoside triphosphate pyrophosphorylase (dgtp), EC 3.6.1.-, 3.6.1.19, 3.6.1.9
   DGTP + H2O → DGMP + H+ + Diphosphate  (cytosol)
   Genes: UMNK88_99 or UMNK88_3464

134. 5'-nucleotidase (dGMP), EC 3.1.3.5, 3.1.3.89
   DGMP + H2O → Deoxyguanosine + Phosphate  (cytosol)
   Genes: UMNK88_2841 or surE

135. Nucleoside triphosphate tripolyhydrolase, EC 3.1.5.1
   DGTP + H2O → Deoxyguanosine + Inorganic triphosphate  (cytosol)
   Genes: dgt

136. Ribonucleoside-diphosphate reductase (GDP) (glutaredoxin)
   GDP + Glutaredoxin (reduced) → DGDP + Glutaredoxin (oxidized) + H2O  (cytosol)
   Genes: (grxA and (UMNK88_3344 and UMNK88_3345)) or (grxC and (UMNK88_3344 and UMNK88_3345)) or (grxB and (UMNK88_3344 and UMNK88_3345)) or (UMNK88_2114 and (UMNK88_3344 and UMNK88_3345))

137. Ribonucleoside-diphosphate reductase (UDP), EC 1.17.4.1
   Reduced thioredoxin + UDP → DUDP + H2O + Oxidized thioredoxin  (cytosol)
   Genes: ((UMNK88_2783 and UMNK88_2784) and trx) or ((UMNK88_2783 and UMNK88_2784) and trx)

138. Ribonucleoside-diphosphate reductase (UDP) (glutaredoxin)
   Glutaredoxin (reduced) + UDP → DUDP + Glutaredoxin (oxidized) + H2O  (cytosol)
   Genes: (grxA and (UMNK88_3344 and UMNK88_3345)) or (grxB and (UMNK88_3344 and UMNK88_3345)) or (grxC and (UMNK88_3344 and UMNK88_3345)) or (UMNK88_2114 and (UMNK88_3344 and UMNK88_3345))

139. Ribonucleoside-triphosphate reductase (ATP) (flavodoxin)
   ATP + 2 Flavodoxin reduced + 2 H+ → DATP + 2 Flavodoxin semi oxidized + H2O  (cytosol)
   Genes: (fldA and UMNK88_4761 and nrdD and nrdG) or (UMNK88_3588 and UMNK88_4761 and nrdD and nrdG) or (fldA and nrdD) or (UMNK88_3588 and nrdD)

140. Ribonucleoside-triphosphate reductase (GTP) (flavodoxin)
   2 Flavodoxin reduced + GTP + 2 H+ → DGTP + 2 Flavodoxin semi oxidized + H2O  (cytosol)
   Genes: (fldA and UMNK88_4761 and nrdD and nrdG) or (UMNK88_3588 and UMNK88_4761 and nrdD and nrdG) or (fldA and nrdD) or (UMNK88_3588 and nrdD)

Genes: cpdB, UMNK88_1164, add, UMNK88_49, lysS, ade, UMNK88_527, amn, UMNK88_4617, UMNK88_4163, UMNK88_3787, apt, UMNK88_386, cdd, UMNK88_2611, cmk, UMNK88_2610, gmk, UMNK88_2691, UMNK88_2690, UMNK88_1556, deoA, deoD, dut, UMNK88_2803, tmk, UMNK88_530, guaD, UMNK88_272, hpt, UMNK88_28, UMNK88_3558, UMNK88_3559, UMNK88_3560, UMNK88_1163, UMNK88_1966, UMNK88_2841, surE, UMNK88_5291, UMNK88_533, UMNK88_4913, UMNK88_3168, rsgA, UMNK88_5313, nadD, UMNK88_1135, UMNK88_99, UMNK88_3464, rdgB, UMNK88_2225, UMNK88_2337, dgt, UMNK88_1165, xapA, UMNK88_2783, UMNK88_2784, trx, grxB, UMNK88_3344, UMNK88_3345, grxC, UMNK88_2114, grxA, UMNK88_1894, fldA, UMNK88_4761, nrdD, nrdG, UMNK88_3588, udp, UMNK88_1167, UMNK88_1162, thyA, upp, UMNK88_1166, pyrH